Mitochondrial long chain fatty acid beta-oxidation
Organism: Homo sapiens. WikiPathways WP368.
Classified as: fatty acid beta degradation pathway; classic metabolic pathway

Pathway describing the mitochondrial long chain fatty acid beta-oxidation.

Proteins on this pathway have targeted assays available via the CPTAC Assay Portal.

Steps of the pathway (the order is not curated; it follows the arrows of the diagram):
1. Long Chain Fatty Acid -> Long chain Acyl-CoA (catalysed by (ACSL4, ACSL1, ACSL2 (ACSF2), ACSL3))
2. Long chain Acyl-CoA -> Long chain acyl-carnitine (catalysed by CPT1A)
3. Long chain acyl-carnitine -> Long chain acyl-carnitine (catalysed by SLC25A20; dashed line)
4. Long chain acyl-carnitine -> Long chain Acyl-CoA (catalysed by CPT2)
5. Long chain Acyl-CoA -> 2,4 Dienoyl-CoA (catalysed by (ACADS, ACADL, ACADM, ACADVL))
6. Long chain Acyl-CoA -> trans-D2-Enoyl-CoA (catalysed by (ACADS, ACADL, ACADM, ACADVL))
7. 2,4 Dienoyl-CoA -> cis-D3-Enoyl-CoA (catalysed by PECR)
8. cis-D3-Enoyl-CoA -> trans-D2-Enoyl-CoA (catalysed by DCI (ECI1))
9. trans-D2-Enoyl-CoA -> 3-L-Hydroxyacyl-CoA (catalysed by EHHADH)
10. 3-L-Hydroxyacyl-CoA -> 3-Ketoacyl-CoA (catalysed by (HADHA, HADHSC))
11. 3-Ketoacyl-CoA -> Acyl-CoA (n-2) + Acetyl-CoA (catalysed by SCP2)
12. Acyl-CoA (n-2) -> Long chain Acyl-CoA

Gene products (17): ACSL4, SCP2, CPT2, EHHADH, ACSL1, ECI1, ACADS, HADHA, CPT1A, ACSF2, ACSL3, ACADL, ACADM, ACADVL, HADH, SLC25A20, PECR

Small molecules: Long chain Acyl-CoA, 3-Ketoacyl-CoA, cis-D3-Enoyl-CoA, Long chain acyl-carnitine, Acetyl-CoA, 3-L-Hydroxyacyl-CoA, Long Chain Fatty Acid, trans-D2-Enoyl-CoA, Acyl-CoA (n-2), 2,4 Dienoyl-CoA

Diagram labels: cytosol; mitochondrial matrix; Acyl-CoA dehydrogenases:; unsaturated; saturated
Notes on components:
- HADHA: similiar to: ECHA RAT